Pathway figure: Biomarkers, molecular pathways, existing and emerging therapeutic targets in colorectal cancer
Paper: Colorectal liver metastases: Current management and future perspectives. Jack Martin, et al. World J Clin Oncol. 2020 Oct 24;11(10):761-808. PMC7643190, F1
Possible Homo sapiens genes, matched automatically to the figure's text: EGF, EGFR, KRAS, CTNNB1, BRAF, APC, MTOR

Caption: Biomarkers, molecular pathways, existing and emerging therapeutic targets in colorectal cancer. A: Biomarkers and molecular pathways in colorectal cancer. Epidermal Growth Factor Receptor (EGFR) pathway: EGFR is a transmembrane receptor tyrosine kinase[]. EGF binding to the extracellular domain results in activation of down- stream intracellular signalling pathways such as RAS-RAF-MEK-MAPK, and the PI3K PKB mTOR pathway, amongst others, which favour cell proliferation and survival[-]; Angiogenesis pathway: Vascular endothelial growth factors influence angiogenesis in health and disease via binding to the vascular endothelial growth factor receptor. Deregulated angiogenesis impacts on progression in solid tumours, thus providing potential anti-angiogenic therapies[]; Wnt pathway: The Wnt genes are vast family of highly conserved genes with wide ranging roles in development, cell proliferation and migration and tumorigenesis[]. Beta catenin accumulation in the cytoplasm and nucleus leads to cell proliferation. Excess beta catenin accumulation is prevented by its destruction by the “beta catenin destruction complex” (a multiprotein assembly containing adenomatous polyposis coli and GSK3). Wnt binding to its receptor frizzled leads to impaired function of the Beta catenin destruction complex and hence beta catenin accumulation and cell proliferation[]. Mutations in adenomatous polyposis coli prevent the formation of the beta catenin complex, and therefore allow beta catenin accumulation and cell proliferation. PI3K inhibits the function of GSK3[], thereby impairing the beta catenin destruction complex, hence contributing to the tumorigenic accumulation of beta catenin. B: Existing and emerging therapeutic targets in colorectal cancer pathways. B: Cetuximab and Panitumumab are monoclonal antibodies targeting the EGFR, thus blocking activation of downstream signalling pathways. Mutated and constitutively active downstream effectors (such as RAS and RAF) confer resistance to EGFR blockade. Erlotinib and gefitinib are EGFR Tyrosine kinase inhibitors and are associated with improved PFS when combined to Bevacizumab in the DREAM trial[]. Vemurafenib is a RAF inhibitor which in combination with EGFR blockade[] has shown marked responses in some case reports[]. Selumetinib is a MEK kinase inhibitor showing tumour response in some patients with KRAS mutant colorectal cancers progressing on Oxaliplatin[]. Regorafenib inhibits is a multi-kinase inhibitor[], with OS benefit in randomised double blind control trials[,]. Bevacizumab is a Monoclonal antibody against VEGFA with the most prominently established role in the treatment of metastatic colorectal cancer. Famitinib is a multiple tyrosine kinase inhibitor and targets the vascular endothelial growth factor receptor tyrosine kinase. Monoclonal antibodies targeting the VEGF receptors are also under investigation[]. EGF: Epidermal Growth Factor; EGFR: Epidermal Growth Factor Receptor; EGFR TKI: Epidermal Growth Factor Receptor tyrosine kinase inhibitor; K-ras: K-Ras protein (product of the proto-oncogene KRAS); BRAF: BRAF protein (product of the proto-oncogene BRAF; MEK: Mitogen activated protein kinase which activates MAPK (mitogen-activated protein kinase); VEGF: Vascular endothelial growth factor; VEGFR: Vascular endothelial growth factor receptor; PI3K: phosphoinositide 3-kinase; PKB: Protein kinase B; mTOR: Mammalian target of Rapamycin; Wnt: Wnt protein product of proto-oncogne Wnt; Frizzled Receptor: Receptor for Wnt; APC: Protein product of the tumour suppressor gene APC (Adenomatous polyposis coli); GSK3: Glycogen synthase kinase 3.
